Diffuse low-grade glioma, MAPK pathway-altered
Illuminating radiogenomic signatures in pediatric-type diffuse gliomas: insights into molecular, clinical, and imaging correlations. Part II: low-grade group. Ryo Kurokawa, et al. Radiol Med. 2025 Jul 16;130(9). PMC12454540, F5

Diffuse low-grade glioma, MAPK pathway-altered. 5-1 (15-year-old boy): There is a tumor mass in the left occipital lobe (5-1a–d, arrows). The tumor mass shows hypointensity on non-contrast computed tomography (5-1a), hyperintensity on T2-weighted imaging (5-1b), peripheral hyperintensity on fluid-attenuated inversion recovery (FLAIR) imaging (5-1c) with positive T2-FLAIR mismatch sign, and lack of contrast enhancement on contrast-enhanced T1-weighted sagittal imaging (5-1d). The same case with different images has been evaluated in our previous study [2]. 5-2 (20-year-old woman): There is a tumor mass in the tectum of the midbrain, accompanied by hydrocephalus (5-2a–d, arrows). The tumor mass shows hyperintensity on T2-weighted imaging (5-2a) and FLAIR coronal imaging (5-2c), and hypointensity on T1-weighted axial and sagittal imaging (5-2b and 5-2d, respectively) with ill-defined margin
